Reaction: GDP + G00003 = GDP-D-mannose + N,N'-Chitobiosyldiphosphodolichol
Not balanced or not checked.
Compounds:
- GDP (MNXM1103287; keggG:G10620)
- G00003 (MNXM726558; keggG:G00003)
- GDP-D-mannose (MNXM731352; keggG:G10614)
- N,N'-Chitobiosyldiphosphodolichol (MNXM738985; keggG:G00002)

The same reaction in each source database:
- KEGG: GDP-D-mannose + N,N'-Chitobiosyldiphosphodolichol <=> GDP + G00003

Names: chitobiosyldiphosphodolichol beta-mannosyltransferase
EC numbers: 2.4.1.142 (chitobiosyldiphosphodolichol beta-mannosyltransferase)
Source identifiers: KEGG R05972
MetaNetX MNXR148775
